Androstenediol
Homo sapiens, Comparative Toxicogenomics Database, MeSH D015114

Androstenediol metabolite results in decreased activity of protein:
- STS (PMID 11600235)

Interactions in context:
- DHRS11 protein results in increased oxidation of Androstenediol (PMID 30926317)
- Androstenediol inhibits the reaction [16 alpha-iodoestradiol binds to ESR1 protein] (PMID 9048584)
- HSD17B1 protein affects the metabolism of Androstenediol (PMID 16054388)
- HSD17B1 protein results in increased chemical synthesis of Androstenediol (PMID 16054388)
- HSD17B2 protein affects the metabolism of Androstenediol (PMID 16054388)
- HSD17B2 protein results in increased chemical synthesis of Androstenediol (PMID 16054388)
- HSD17B4 protein affects the metabolism of Androstenediol (PMID 16054388)
- HSD17B4 protein results in increased chemical synthesis of Androstenediol (PMID 16054388)
- HSD3B1 protein affects the metabolism of Androstenediol (PMID 16054388)

Effects on cell and tissue processes:
- [sodium arsenite affects steroid metabolic process] which results in increased abundance of Androstenediol, in Hep G2 Cells (PMID 38734222)
